Phenylpropanoid biosynthesis pathway
Proteomics integrated with metabolomics: analysis of the internal causes of nutrient changes in alfalfa at different growth stages. Wenqiang Fan, et al. BMC Plant Biol. 2018;18:78. PMC5935980, Fig. 7

Phenylpropanoid biosynthesis pathway. Proteins (□) and metabolites (o) with differential abundance involved in phenylpropanoid biosynthesis metabolism were mapped to the corresponding metabolic pathways in KEGG. Red indicates up-regulation; green indicates down-regulation; and yellow indicates no significant difference. The up-regulated proteins were beta-glucosidase [EC: 3.2.1.21] and cinnamyl-alcohol dehydrogenase [EC: 1.1.1.195], and the down-regulated proteins in this pathway were caffeic acid 3-O-methyltransferase [EC: 2.1.1.68] and caffeoyl-CoA O-methyltransferase [EC: 2.1.1.104]. The up-regulated metabolite was L-phenylalanine, and the down-regulated metabolite was 4-hydroxycinnamic acid
